Organism: Escherichia coli
Category: Metabolite Pathway / Metabolic

## Description
Taurine is incorporated into the cytoplasm through a taurine ABC transporter. Once inside the cytoplasm, taurine interacts with an oxoglutaric acid and an oxygen through a taurine dioxygenase resulting in the release of succinic acid, sulfite , aminoacetaldehyde and carbon dioxide.

## Proteins
Taurine import ATP-binding protein TauB (tauB, Q47538); Alpha-ketoglutarate-dependent taurine dioxygenase (tauD, P37610); Taurine transport system permease protein tauC (tauC, Q47539); Taurine-binding periplasmic protein (tauA, Q47537)

## Metabolites
Adenosine diphosphate; Adenosine triphosphate; Aminoacetaldehyde; Carbon dioxide; Hydrogen Ion; Oxoglutaric acid; Oxygen; Phosphate; Succinic acid; Sulfite; Taurine; Water

## Reactions and transport
1. Taurine [Periplasmic Space] + Adenosine triphosphate [Cytosol] + Water [Cytosol] => Taurine [Cytosol] + Adenosine diphosphate [Cytosol] + Phosphate [Cytosol] + Hydrogen Ion [Cytosol]; catalysed by taurine ABC transporter (tauB, tauA, tauC) in Inner Membrane; EC 3.6.3.36
2. Taurine + Oxoglutaric acid + Oxygen => Succinic acid + Sulfite + Carbon dioxide + Aminoacetaldehyde; catalysed by Alpha-ketoglutarate-dependent taurine dioxygenase (tauD); EC 1.14.11.17

## Linked pathways
TCA Cycle (SMP0000802) via Succinic acid; Sulfur Metabolism (SMP0000939) via Sulfite

## References
PMID 9287300, PMID 8808933, PMID 9278503, PMID 16738553

Pathway: Taurine Metabolism I (SMP0001044, PW001028)